Protein: SRSF11 (serine and arginine rich splicing factor 11)
Species: Homo sapiens
Database: PhosphoSitePlus regulatory sites
Protein type: RNA processing; RNA splicing; Spliceosome
UniProt: Q05519

Modified sites with a known effect (1):
- S287 phosphorylation: KSRSRRRsKSPRRRR | function: protein stabilization; ubiquitination; intracellular localization | process: carcinogenesis, induced; RNA splicing, induced; cell motility, induced | PMID 36394206
